Reaction: 2 (2R,3S,4S,5R,6S)-2-(Hydroxymethyl)-6-[[(2R,3S,4S,5R,6R)-3,4,5-trihydroxy-6-[(2R,3S,4R,5R)-4,5,6-trihydroxy-2-(hydroxymethyl)oxan-3-yl]oxyoxan-2-yl]methoxy]oxane-3,4,5-triol (MNXM739373) = pullulan (MNXM741325) + H2O (WATER)
Not balanced or not checked.
Compounds:
- (2R,3S,4S,5R,6S)-2-(Hydroxymethyl)-6-[[(2R,3S,4S,5R,6R)-3,4,5-trihydroxy-6-[(2R,3S,4R,5R)-4,5,6-trihydroxy-2-(hydroxymethyl)oxan-3-yl]oxyoxan-2-yl]methoxy]oxane-3,4,5-triol (MNXM739373; chebi:154716), C18H32O16, charge 0, SMILES OC[C@H]1O[C@H](OC[C@H]2O[C@H](O[C@H]3[C@H](O)[C@@H](O)C(O)O[C@@H]3CO)[C@H](O)[C@@H](O)[C@@H]2O)[C@H](O)[C@@H](O)[C@@H]1O
- pullulan (MNXM741325; metacycM:Pullulans), C54H91O46*, charge 0, SMILES [*]O[C@H]1O[C@H](CO)[C@@H](O[C@H]2O[C@H](CO)[C@@H](O[C@H]3O[C@H](CO[C@H]4O[C@H](CO)[C@@H](O[C@H]5O[C@H](CO)[C@@H](O[C@H]6O[C@H](CO[C@H]7O[C@H](CO)[C@@H](O[C@H]8O[C@H](CO)[C@@H](O[C@H]9O[C@H](CO)[C@@H](O)[C@H](O)[C@H]9O)[C@H](O)[C@H]8O)[C@H](O)[C@H]7O)[C@@H](O)[C@H](O)[C@H]6O)[C@H](O)[C@H]5O)[C@H](O)[C@H]4O)[C@@H](O)[C@H](O)[C@H]3O)[C@H](O)[C@H]2O)[C@H](O)[C@H]1O
- H2O (WATER; mnx:WATER), H2O, charge 0, SMILES [H]O[H]

The same reaction in each source database:
- ModelSEED: H2O + Pullulans = 2 Panose

Names: neopullulanase
EC numbers: 3.2.1.135 (neopullulanase)
Source identifiers: ModelSEED rxn42458
MetaNetX MNXR184622
